# The YedZ (YedZ) Family (TC 5.B.7)

Transporter Classification Database family. Class 5: Transmembrane Electron Carriers; subclass 5.B: Transmembrane 1-electron transfer carriers.

YedZ of E. coli has been examined topologically and has 6 TMSs with both the N- and C-termini localized to the cytoplasm (Drew et al. 2002). von Rozycki et al. 2004 identified homologues of YedZ in bacteria and animals. YedZ homologues exhibit conserved histidyl residues in their transmembrane domains that may function in heme binding. Some of the homologues encoded in the genomes of various bacteria have YedZ domains fused to transport, electron transfer and biogenesis proteins (see Figure 8 in von Rozycki et al. 2004). One of the animal homologues is the 6 TMS epithelial plasma membrane antigen of the prostate (STAMP1) that is overexpressed in prostate cancer. Some animal homologues have YedZ domains fused C-terminal to homologues of NADP oxidoreductases.

YedZ homologues arose by intragenic triplication of a 2 TMS-encoding element. They exhibit statistically significant sequence similarity to two families of putative heme export systems and one family of cytochrome-containing electron carriers and have biogenesis (von Rozycki et al. 2004). YedZ homologues can function as heme-binding proteins that facilitate or regulate oxidoreduction, transmembrane electron flow and transport. Homologues of YedZ are found in a variety of bacteria, including magnetotactic bacteria and cyanobacteria where YedZ domains are fused C-terminal to magnetosome transporters of the MFS superfamily (TC #2.A.1) and to electron carriers of the DsbD family (TC #5.A.1), respectively.

YedZ homologues are found in animals where one includes a human 6 TMS epithelial plasma membrane antigen that is expressed at high levels in prostate cancer cells (Hubert et al. 1999; Yang et al. 2001). Even more distant homologues may include the transmembrane domain within members of the gp91phox NADPH oxidase associated cytochrome b558 (CytB) family (TC #5.B.2). Heme-containing transmembrane ferric reductase domains (FRD) are found in both bacterial and eukaryotic proteins including ferric reductases (FRE), and NADPH oxidases (NOX) (von Rozycki et al. 2004). Bacteria contain FRD proteins consisting only of a ferric reductase domain, such as YedZ and short FRE proteins. Full length FRE and NOX enzymes are mostly found in eukaryotes and possess a dehydrogenase domain, allowing them to catalyze electron transfer from cytosolic NADPH to extracellular metal ions (FRE) or oxygen (NOX). Metazoa possess YedZ-related STEAP proteins. Phylogenetic analyses suggests that FRE enzymes appeared early in evolution, followed by a transition towards EF-hand containing NOX enzymes (NOX5- and DUOX-like). NOX enzymes are distinguished from FRE enzymes through a four amino acid motif spanning from transmembrane domain 3 (TM3) to TM4, and YedZ/STEAP proteins are identified by the replacement of the first canonical heme-spanning histidine by a highly conserved arginine (Zhang et al. 2013).

Six-transmembrane epithelial antigen of the prostate 3 (Steap3) is the major ferric reductase in developing erythrocytes. Steap family proteins are defined by a shared transmembrane domain that in Steap3 has been shown to function as a transmembrane electron shuttle, moving cytoplasmic electrons derived from NADPH across the lipid bilayer to the extracellular face where they are used to reduce Fe3+ to Fe2+ and potentially Cu2+ to Cu1+ (Kleven et al. 2015). High affinity FAD and iron binding sites and a single b-type heme binding site is present in the Steap3 transmembrane domain. Steap3 is functional as a homodimer and utilizes an intrasubunit electron transfer pathway through the single heme moiety rather than an intersubunit electron pathway through a potential domain-swapped dimer (Kleven et al. 2015). The sequence motifs in the transmembrane domain that are associated with the FAD and metal binding sites are not only present in Steap2 and Steap4 but also in Steap1 which lacks the N-terminal oxidoreductase domain, suggesting that Steap1 harbors latent oxidoreductase activity.